Class: enzyme

Ligands:
1. Endogenous: calmodulin [CALM1|CALM2|CALM3] (activator, activation, non-selective; human)
2. Approved drug: vinpocetine (inhibitor, inhibition, selective; pIC50 4.3; human; PMID 8557689)
3. Lu AF64196 (inhibitor, inhibition; pKi 7.3; human; PMID 28910498)
4. SCH51866 (inhibitor, inhibition, selective; pIC50 7.2; human; PMID 8961086)
5. compound 3m [PMID: 32603117] (inhibitor, inhibition, selective; pIC50 8.5; human; PMID 32603117)

Rank order of potency: cyclic GMP = cyclic AMP (Human)

Target: phosphodiesterase 1C
Family: Phosphodiesterases, 3',5'-cyclic nucleotide (PDEs)
Genes: human PDE1C; mouse Pde1c; rat Pde1c